Glyoxylate cycle in Rhodococcoides fascians (Rhodococcus fascians)

Class: Carbohydrate metabolism

Sub-pathway: (S)-malate from isocitrate
Step 1 of 2: Isocitrate lyase, gene icl, UniProt P41554, EC 4.1.3.1
  D-threo-isocitrate = glyoxylate + succinate [RHEA:13245]
  Cofactors: Mg(2+)
  Function: Involved in the metabolic adaptation in response to environmental changes. Catalyzes the reversible formation of succinate and glyoxylate from isocitrate, a key step of the glyoxylate cycle, which operates as an anaplerotic route for replenishing the tricarboxylic acid cycle during growth on fatty acid substrates.
  Evidence for the pathway: by similarity
Step 2 of 2: Malate synthase G, gene glcB, UniProt Q9AE55, EC 2.3.3.9
  glyoxylate + acetyl-CoA + H2O = (S)-malate + CoA + H(+) [RHEA:18181]
  Cofactors: Mg(2+)
  Location: Cytoplasm
  Function: Involved in the glycolate utilization. Catalyzes the condensation and subsequent hydrolysis of acetyl-coenzyme A (acetyl-CoA) and glyoxylate to form malate and CoA.
  Evidence for the pathway: by sequence model
